Kinetic measurements of one enzymatic reaction
Bacillus thermoproteolyticus: thermolysin (EC 3.4.24.27), npr (P00800). Source: Thermolysin: kinetic study with oligopeptides (PMID 4993757).
  forward direction; rate law Michaelis-Menten; pH 7, 40 °C; Km(Benzyloxycarbonyl-Phe-Tyr-Ala) 0.00072 M, concentration(unknown compound) 0.0004 mg/ml, kcat/Km(Benzyloxycarbonyl-Phe-Tyr-Ala) 9900 M^-1 s^-1, kcat 7.1 s^-1, concentration(Benzyloxycarbonyl-Phe-Tyr-Ala) 0.0025 M

Reaction: H2O + Benzyloxycarbonyl-Phe-Tyr-Ala <-> Tyr-Ala + Benzyloxycarbonyl-Phe (SABIO-RK)
MetaNetX Reaction: MNXR132414